Candidate Homo sapiens genes, from OCR of the figure and alias matching: IGFBP7, SMAD3, SMAD4, SMAD2

Caption: Signaling pathways in radiation-induced lung injury. Radiation induces lung injury in these ways, showed in the figure. Under ionizing radiation, ROS are rapidly produced, and ROS can activate TGF-β. Activated TGF-β can bind to TGF-βRII, phosphorylating Smad2 and Smad3, which can form a complex with Smad4. Additionally, Radiation-induced ROS stimulates downstream signaling via the ERK/GSK-3β/snail axis. Increased GSK-3β then activates TGF-β and leads to an increase in β-catenin levels, which maintains stemness of type II AEC and promotes its differentiation into fibroblasts. IGFBP7 is enhanced by TGF-β and is involved in the EMT of AECs through the ERK signaling pathway. The complex can regulate gene expression to promote fibrosis. Activated HMGB1 leads to NF-kB into the nucleus and interacts with DNA, promoting TNF-α, IL-6, and IL-1 expression, which can cause lung inflammation.Abbreviations: ROS: Reactive oxygen species; HMGB1: High-mobility group box 1; TNF: Tumor necrosis factor; IL: Interleukin; TGF: Transforming growth factor; AEC: Alveolar epithelial cells; VEGF: Vascular endothelial growth factor; ERK: Extracellular regulated protein kinases; IGFBP7: Insulin-like growth factor binding protein 7; GSK-3β: Glycogen synthase kinase-3 beta; EMT: Epithelial-mesenchymal transformation; ET-1: Endothelin-1
Paper: Nrf-2 as a novel target in radiation induced lung injury. Yuan-Yuan Chen, et al. Heliyon. 2024 Apr 30;10(8). PMC11043957, F1
Pathway figure: Signaling pathways in radiation-induced lung injury
